Relations of Homo sapiens MIR1973 in Comparative Toxicogenomics Database, through Pathway Commons

MIR1973 is affected by Radon [PMID 23294299]; benzo[a]pyrene [PMID 27901495]; biphenyl-4-amine [PMID 24857880]; sodium arsenite [PMID 29207610]; valproic acid [PMID 29154799].